EC 3.4.24.27: thermolysin (BRENDA) (part 3 of 8)
Reaction: preferential cleavage: -/-Leu > -/-Phe

Activators (+):
- direct effect of organic solvents on the microenvironment of the enzyme largely depends on the molecular structure of the solvent; Bacillus thermoproteolyticus [Inagaki 1994]
- mechanism of salt-induced activation; Bacillus thermoproteolyticus [Tatsumi 2007]
- microwave power output increases the level of activity of the immobilized thermolysin by 4.5fold, optimally at 40 W, overview; Bacillus thermoproteolyticus [Chen 2012]
- no change in hydrolysis of tryptic peptides derived from beta-casein by presence of Na+; Bacillus thermoproteolyticus [Lapointe 2004]
- Ca2+ (accelerated hydrolysis of some tryptic peptides derived from bovine beta-casein in presence of Ca2+, while other peptides are not affected); Bacillus thermoproteolyticus [Lapointe 2004]
- Calcium (supplementation of growth medium by calcium induces expression. Regulation by calcium ions is at posttranscriptional level); Staphylococcus pseudintermedius [Wladyka 2008]
- Cu2+-Cys-Gly-His-Lys (stimulation at concentration up to 0.01 mM, inhibition at higher concentrations of 0.01-0.1 mM, binding and kinetics, overview); Bacillus thermoproteolyticus [Gokhale 2007]
- Cys-Gly-His-Lys (activation); Bacillus thermoproteolyticus [Gokhale 2007]
- n-Pentanol (saturation concentration of activation at 60%, inhibition at higher concentration); Bacillus thermoproteolyticus [Nurul Alam 1996]
- NaCl (up to 40fold increase in activity in presence of 4 M NaCl, substrate MOCAc-PLGL(Dpa)AR. Degree of activation depends on substrate); Bacillus thermoproteolyticus [Oneda 2004]

Inhibitors (-):
- binding of inhibitors to the active site of thermolysin, structure overview; Bacillus thermoproteolyticus [Birrane 2014]
- identification of inhibitors by structure based virtual screening and study of binding modes by docking; Bacillus thermoproteolyticus [Khan 2009]
- inhibitor synthesis, docking analysis and binding structure, molecular modeling, overview. When the compounds possess two ring systems, the largest and most electron rich ring system seems to occupy the S1-subpocket. The fourth zinc coordinating ligand in the free enzyme is a water molecule. Upon inhibitor binding this water molecule is replaced by a metal binding group of the inhibitor; Bacillus thermoproteolyticus [Adekoya 2014]
- no inhibition by PMSF; Halobacillus sp. [Yang 2013]
- not inhibited by 2-phenyl-3-[(E)-phenyldiazenyl]-1,2,3,4-tetrahydro-10H[1,2,4]triazino[6,1b]-quinazolin-10-one, 3-mesityl-2-phenylquinazolin-4(3H)-one, 3-(2-hydroxyethyl)-2-methylquinazolin-4(3H)-one, and 3-amino-2-phenylquinazolin-4(3H)-one; Bacillus thermoproteolyticus [Khan 2010]
- not inhibited by 3-hydroxy-2-methylthieno[3,2-d]pyrimidine-4(3H)-one and 3-(acetylamino)-4-methylthiophene-2-carboxylic acid; Bacillus thermoproteolyticus [Englert 2010]
- not inhibitory: human blood serpins alpha-1-antitrypsin and alpha-1-antichymotrypsin; Staphylococcus pseudintermedius [Wladyka 2008]
- the active site zinc atom is tetrahedrally coordinated when the inhibitors N-benzyloxycarbonyl-tryptophan or N-benzyloxycarbonyl-phenylalanine are bound to thermolysin. pH dependencies of inhibitors N-benzyloxycarbonyl-tryptophan or N-benzyloxycarbonyl-phenylalanine and binding to thermolysin, detailed overview; Bacillus sp. (in: Bacteria) [Ceruso 2012]
- (E)-N-(naphthalen-1-yl)-N'-(4-oxo-2-phenylquinazolin-3(4H)-yl)acetimidamide (low inhibitory activity); Bacillus thermoproteolyticus [Khan 2010]
- 1,10-phenanthroline (5 mM, complete inhibition); Staphylococcus pseudintermedius [Wladyka 2008]
- 1,10-phenanthroline (85% inhibition at 1 mM, 93% at 5 mM); Halobacillus sp. [Yang 2013]
- 1-beta-D-arabinofuranosyl-N4-lauroylcytosine (competitive); Bacillus thermoproteolyticus [Khan 2009]
- 1-butanol; Bacillus thermoproteolyticus, Homo sapiens [Muta 2002, Muta 2004]
- 1-Pentanol; Bacillus thermoproteolyticus [Muta 2002]
- 1-propanol; Bacillus thermoproteolyticus, Homo sapiens [Inouye 1997, Muta 2002, Muta 2004]
- 2-(4-chlorophenyl) quinazolin-4(3H)-one (low inhibitory activity); Bacillus thermoproteolyticus [Khan 2010]
- 2-(4-methylphenyl) quinazolin-4(3H)-one (low inhibitory activity); Bacillus thermoproteolyticus [Khan 2010]
- 2-(4-methylphenyl)-3-(1,3-thiazol-2-yl) quinazolin-4(3H)-one; Bacillus thermoproteolyticus [Khan 2010]
- 2-(4-oxo-2-methylquinazolin-3(4H)-yl) guanidine (low inhibitory activity); Bacillus thermoproteolyticus [Khan 2010]
- 2-(acetyloxy)-3-chlorobenzoic acid; Bacillus thermoproteolyticus [Englert 2010]
- 2-(N-Bromoacetyl-N-hydroxyamino)-4-methylpentanonitrile (irreversible); Bacillus thermoproteolyticus [Rasnick 1978]
- 2-[(biphenyl-4-ylsulfonyl)[2-(hydroxyamino)-2-oxoethyl]amino]-N-[2-(4-sulfamoylphenyl)ethyl]acetamide (non-preferred name); Bacillus thermoproteolyticus [Adekoya 2014]
- 2-[[2-(hydroxyamino)-2-oxoethyl][(4-methoxyphenyl)sulfonyl]amino]-N-[2-(4-sulfamoylphenyl)ethyl]acetamide (non-preferred name); Bacillus thermoproteolyticus [Adekoya 2014]
- 2-[[2-(hydroxyamino)-2-oxoethyl][(4-phenoxyphenyl)sulfonyl]amino]-N-[2-(4-sulfamoylphenyl)ethyl]acetamide (non-preferred name); Bacillus thermoproteolyticus [Adekoya 2014]
- 2-[benzyl[2-(hydroxyamino)-2-oxoethyl]amino]-N-[2-(4-sulfamoylphenyl)ethyl]acetamide (non-preferred name) (the phenyl group of the strong binder occupies the S'2-subpocket, while a second ring system occupy the S1-subpocket in both thermolysin and pseudolysin, EC 3.4.24.27); Bacillus thermoproteolyticus [Adekoya 2014]
- 2-[benzyl[2-(hydroxyamino)-2-oxoethyl]amino]-N-[3-(4-phenylpiperazin-1-yl)propyl]acetamide (non-preferred name) (the phenyl group of the strong binder occupies the S'2-subpocket, while a second ring system occupy the S1-subpocket in both thermolysin and pseudolysin, EC 3.4.24.26); Bacillus thermoproteolyticus [Adekoya 2014]
- 2-benzamido-N-(3-(4-oxo-2-phenylquinazolin-3(4H)-yl)propyl)benzamide (low inhibitory activity); Bacillus thermoproteolyticus [Khan 2010]
- 2-butanol; Bacillus thermoproteolyticus, Homo sapiens [Muta 2002, Muta 2004]
- 2-chloro-N-(2-methyl-4-oxoquinazolin-3(4H)-yl)acetamide (low inhibitory activity); Bacillus thermoproteolyticus [Khan 2010]
- 2-ethyl-3-hydroxyquinazolin-4(3H)-one; Bacillus thermoproteolyticus [Englert 2010]
- 2-ethylquinazolin-4(3H)-one; Bacillus thermoproteolyticus [Khan 2010]
- 2-hydroxy-N-(4-methyl-2-nitrophenyl)-3-nitrobenzamide (competitive); Bacillus thermoproteolyticus [Khan 2009]
- 2-methyl-1-propanol; Bacillus thermoproteolyticus, Homo sapiens [Muta 2002, Muta 2004]
- 2-phenyl-3-(1, 3-thiazol-2-yl) quinazolin-4(3H)-one (low inhibitory activity); Bacillus thermoproteolyticus [Khan 2010]
- 2-phenyl-3-[[(1E)-phenylmethylene] amino]-2,3-dihydroquinazolin-4(1H)-one (low inhibitory activity); Bacillus thermoproteolyticus [Khan 2010]
- 2-phenylpropionyl-L-phenylalanine; Bacillus sp. (in: Bacteria) [Ceruso 2012]
- 2-phenylpropionyl-Leu-Trp; Bacillus sp. (in: Bacteria) [Ceruso 2012]
- 2-propanol; Bacillus thermoproteolyticus [Inouye 1997, Muta 2002]
- 3-(2-aminoethyl)-2-(4-methylphenyl) quinazolin-4(3H)-one (low inhibitory activity); Bacillus thermoproteolyticus [Khan 2010]
- 3-(2-hydroxyethyl) quinazolin-4(3H)-one (low inhibitory activity); Bacillus thermoproteolyticus [Khan 2010]
- 3-(3-aminopropyl)-2-(4-methylphenyl) quinazolin-4(3H)-one (low inhibitory activity); Bacillus thermoproteolyticus [Khan 2010]
- 3-(4-iodophenyl)-2-phenylquinazolin-4(3H)-one (low inhibitory activity); Bacillus thermoproteolyticus [Khan 2010]
- 3-([(1E)-[4-(dimethylamino) phenyl]methylene]amino)-2-methylquinazolin-4(3H)-one; Bacillus thermoproteolyticus [Khan 2010]
- 3-([(1E)-[4-(dimethylamino) phenyl]methylene]amino)-2-phenylquinazolin-4(3H)-one; Bacillus thermoproteolyticus [Khan 2010]
- 3-(isopropylideneamino)-2,2-dimethyl-2,3-dihydroquinazolin-4(1H)-one (potent inhibitor); Bacillus thermoproteolyticus [Khan 2010]
- 3-[[(1E)-(2-hydroxynaphthalen-1-yl)methylene]amino]-2-phenylquinazolin-4(3H)-one (low inhibitory activity); Bacillus thermoproteolyticus [Khan 2010]
- 3-[[(1E)-(3-chlorophenyl)methylene]amino]-2-phenylquinazolin-4(3H)-one; Bacillus thermoproteolyticus [Khan 2010]
- 3-[[(1E)-(4-fluorophenyl)methylene]amino]-2-phenylquinazolin-4(3H)-one (low inhibitory activity); Bacillus thermoproteolyticus [Khan 2010]
- 3-amino-2-(4-chlorophenyl)quinazolin-4(3H)-one; Bacillus thermoproteolyticus [Khan 2010]
- 3-amino-2-(4-nitrophenyl)quinazolin-4(3H)-one; Bacillus thermoproteolyticus [Khan 2010]
- 3-amino-2-(hydrazinomethyl) quinazolin-4(3H)-one (low inhibitory activity); Bacillus thermoproteolyticus [Khan 2010]
- 3-amino-2-(trifluoromethyl) quinazolin-4(3H)-one; Bacillus thermoproteolyticus [Khan 2010]
- 3-amino-2-methylquinazolin-4(3H)-one; Bacillus thermoproteolyticus [Khan 2010]
- 3-hydroxy-2-isopropylquinazolin-4(3H)-one; Bacillus thermoproteolyticus [Englert 2010]
- 3-hydroxy-2-methylquinazolin-4(3H)-one; Bacillus thermoproteolyticus [Englert 2010]
- 3-methylaspirin; Bacillus thermoproteolyticus [Englert 2010]
- 3-phenyl-2-(trifluoromethyl) quinazolin-4(3H)-one (potent inhibitor); Bacillus thermoproteolyticus [Khan 2010]
- 3-Phenylpropionyl-L-Phe (crystallographic study of the binding to thermolysin); Bacillus thermoproteolyticus [Kester 1977]
- 4-methyl-N-(2-methyl-4-oxoquinazolin-3(4H)-yl)benzamide (low inhibitory activity); Bacillus thermoproteolyticus [Khan 2010]
- 5-bromo-N-(4-bromophenyl)-2-hydroxy-3-nitro-benzamide (competitive); Bacillus thermoproteolyticus [Khan 2009]
- [(2S)-2-sulfanyl-3-phenylpropanoyl]Gly-(5-Ph)Pro; Bacillus thermoproteolyticus [Gaucher 1999]
- [(2S)-2-sulfanyl-3-phenylpropanoyl]Phe-Tyr; Bacillus thermoproteolyticus [Gaucher 1999]
- [(2S,R)-2-sulfanylheptanoyl]Phe-Ala; Bacillus thermoproteolyticus [Gaucher 1999]
- [(biphenyl-4-ylmethyl)[2-(hydroxyamino)-2-oxoethyl]amino]acetic acid; Bacillus thermoproteolyticus [Adekoya 2014]
- [(biphenyl-4-ylsulfonyl)[2-(hydroxyamino)-2-oxoethyl]amino]acetic acid; Bacillus thermoproteolyticus [Adekoya 2014]
- [1-[2-(hydroxyamino)-2-oxoethyl]-2-[3-(4-phenylpiperazin-1-yl)propyl]hydrazinyl]acetic acid; Bacillus thermoproteolyticus [Adekoya 2014]
- [[(4-methoxyphenyl)sulfonyl](2-oxo-2-[[2-(4-sulfamoylphenyl)ethyl]amino]ethyl)amino]acetic acid; Bacillus thermoproteolyticus [Adekoya 2014]
- [[2-(hydroxyamino)-2-oxoethyl](4-nitrobenzyl)amino]acetic acid; Bacillus thermoproteolyticus [Adekoya 2014]
- [[2-(hydroxyamino)-2-oxoethyl](4-phenoxybenzyl)amino]acetic acid; Bacillus thermoproteolyticus [Adekoya 2014]
- [[2-(hydroxyamino)-2-oxoethyl][(4-methoxyphenyl)sulfonyl]amino]acetic acid; Bacillus thermoproteolyticus [Adekoya 2014]
- [[2-(hydroxyamino)-2-oxoethyl][(4-phenoxyphenyl)sulfonyl]amino]acetic acid; Bacillus thermoproteolyticus [Adekoya 2014]
- [Co(acacen)(NH3)2]Cl (irreversible inhibition); Bacillus thermoproteolyticus [Takeuchi 1999]
- alpha2-Macroglobulin; Staphylococcus pseudintermedius [Wladyka 2008]
- bacitracin; Geobacillus stearothermophilus [Inouye 2007b]
- beta-phenylpropionyl-L-phenylalanine; Bacillus thermoproteolyticus [Ceruso 2012]
- Bifunctional N-carboxyalkyl dipeptides; Bacillus thermoproteolyticus [Gray 1987]
- carbobenzoxy-D-aspartic acid; Bacillus thermoproteolyticus [Birrane 2014]
- carbobenzoxy-L-aspartic acid (substrate inhibition); Bacillus thermoproteolyticus [Birrane 2014]
- carbobenzoxy-L-Phe (crystallographic study of the binding to thermolysin); Bacillus thermoproteolyticus [Kester 1977]
- carbobenzoxy-L-phenylalanine-phosphonamidate-L-leucyl-L-alanine (a potent phosphonamidate transition state analogue inhibitor); Bacillus thermoproteolyticus [Birrane 2014]
- Cbz-Gly-PSI[P(O)OH]-Leu-Leu; Bacillus thermoproteolyticus [Baltora-Rosset 1999]
- CBZ-Phe-PSI[P(O)OH]-Leu-Ala; Bacillus thermoproteolyticus [Baltora-Rosset 1999]
- CGS-28,106; Bacillus thermoproteolyticus [Gaucher 1999]
- ClCH2CO-DL-(N-OH)Leu-OCH3 (specific, irreversible, pH-dependence of inhibition); Bacillus thermoproteolyticus [Rasnick 1978]
- Co2+ (competitive, 72% inhibition at 18 mM, partial protection or reverse effect by Ca2+ at 0.5 mM, Co2+ show partly Ca2+-sensitive and partly Ca2+-insensitive inhibition, molecular mechanism, Co21 accelerates the autolysis, overview); Bacillus thermoproteolyticus [Hashida 2007b]
- Co2+ (increases the activity 3-4fold at up to 2 mM, but inhibits at 2-18 mM, activation-and-inhibition dual effects of Co2+ ion are analysed kinetically); Bacillus thermoproteolyticus [Hashida 2007a]
- Cu2+ (39% inhibition at 1 mM, 52% at 5 mM); Halobacillus sp. [Yang 2013]
- Cu2+-Cys-Gly-His-Lys (stimulation at concentration up to 0.01 mM, inhibition at higher concentrations of 0.01-0.1 mM, binding and kinetics, overview); Bacillus thermoproteolyticus [Gokhale 2007]
- dimethylformamide; Bacillus thermoproteolyticus [Pazhang 2006]
- dipeptides (crystallographic study of the binding to thermolysin); Bacillus thermoproteolyticus [Kester 1977]
- dipeptides (overview, temperature dependence, pH-dependence); Bacillus thermoproteolyticus [Nakanishi 1986]
- DMSO; Bacillus thermoproteolyticus [Pazhang 2006]
- EDTA; Bacillus thermoproteolyticus, Aspergillus oryzae [Durrant 1986, Morihara 1968]
- EDTA (5 mM, complete inhibition); Staphylococcus pseudintermedius [Wladyka 2008]
- EDTA (77% inhibition at 1 mM, 86% at 5 mM); Halobacillus sp. [Yang 2013]
- EGTA (59% inhibition at 1 mM, 98% at 5 mM); Halobacillus sp. [Yang 2013]
- ethanimidic acid N-[4-oxo-2-phenyl-3(4H)-quinazolinyl]-ethyl ester; Bacillus thermoproteolyticus [Khan 2010]
- ethanol; Bacillus thermoproteolyticus [Inouye 1997, Muta 2002]
- ethyl (4-oxo-3,4-dihydroquinazolin-2-yl)acetate (low inhibitory activity); Bacillus thermoproteolyticus [Khan 2010]
- Gly-D-Phe; Bacillus thermoproteolyticus, Geobacillus stearothermophilus [Nurul Alam 1996, Inouye 2007b]
- HACBO-Gly; Bacillus thermoproteolyticus [Marie-Claire 1998]
- HONH-benzylmalonyl-L-Ala-Gly-NH2; Bacillus thermoproteolyticus [Nishino 1978]
- Hydroxamic acid inhibitors (binding to thermolysin suggests a pentacoordinate zinc intermediate); Bacillus thermoproteolyticus [Holmes 1981]
- Isopropanol; Bacillus thermoproteolyticus [Pazhang 2006]
- methanol; Bacillus thermoproteolyticus [Inouye 1997, Muta 2002]
- methyl 2-[(trifluoroacetyl) amino] benzoate (low inhibitory activity); Bacillus thermoproteolyticus [Khan 2010]
- N-(1-carboxy-3-phenyl-propyl)-L-leucyl-L-tryptophan; Bacillus thermoproteolyticus [Birrane 2014]
- N-(1-Carboxy-3-phenylpropyl)-Leu-Trp; Bacillus thermoproteolyticus [Maycock 1981]
- N-(2,3-dimethylphenyl)-2-hydroxy-3-nitro-benzamide (competitive); Bacillus thermoproteolyticus [Khan 2009]
- N-(2,4-dimethylphenyl)-2-hydroxy-3-nitro-benzamide (competitive); Bacillus thermoproteolyticus [Khan 2009]
- N-(2,5-dimethylphenyl)-2-hydroxy-3-nitrobenzamide (competitive); Bacillus thermoproteolyticus [Khan 2009]
- N-(2-chloro-4-nitrophenyl)-2-hydroxy-3-nitro-benzamide (competitive); Bacillus thermoproteolyticus [Khan 2009]
- N-(2-chloro-6-methylphenyl)-2-hydroxy-3-nitrobenzamide (competitive); Bacillus thermoproteolyticus [Khan 2009]
- N-(2-ethylphenyl)-2-hydroxy-3-nitrobenzamide (competitive); Bacillus thermoproteolyticus [Khan 2009]
- N-(2-methyl-4-oxoquinazolin-3(4H)-yl)acetamide (low inhibitory activity); Bacillus thermoproteolyticus [Khan 2010]
- N-(2-methyl-4-oxoquinazolin-3(4H)-yl)benzamide (low inhibitory activity); Bacillus thermoproteolyticus [Khan 2010]
- N-(2-phenyl-4-oxoquinazolin-3(4H)-yl)acetamide (low inhibitory activity); Bacillus thermoproteolyticus [Khan 2010]
- N-(5-chloro-2-methoxyphenyl)-2-hydroxy-3-nitro-benzamide (competitive); Bacillus thermoproteolyticus [Khan 2009]
- N-[(2R)-1-(hydroxyamino)-3-methyl-1-oxobutan-2-yl]-N-[(4-phenoxyphenyl)sulfonyl]glycine; Bacillus thermoproteolyticus [Adekoya 2014]
- N-[[[benzyloxycarbonyl]amino]methyl]hydroxyphosphinyl-L-Phe; Bacillus thermoproteolyticus [Christianson 1988]
- N-Benzyloxycarbonyl-L-phenylalanine (binding mechanism in aqueous solution, NMR and spectrophotometric analysis, overview. Substitution of Zn2+ by Co2+ decreases the binding affinity of the inhibitor, overview); Bacillus sp. (in: Bacteria) [Ceruso 2012]
- N-benzyloxycarbonyl-L-tryptophan (binding mechanism in aqueous solution, NMR and spectrophotometric analysis, overview. Substitution of Zn2+ by Co2+ decreases the binding affinity of the inhibitor, overview. With thermolysin, a 1 M concentration of NaSCN produces an 2fold increase in its Ki value from 0.087 mM to 0.19 mM for the inhibitor N-benzyloxycarbonyl-tryptophan); Bacillus sp. (in: Bacteria) [Ceruso 2012]
- N-chloroacetyl-N-hydroxyleucine methyl ester (irreversible inhibition); Bacillus cereus, Bacillus thermoproteolyticus [Adekoya 2009]
- N-chloroacetyl-N-hydroxyleucyl-alanyl-glycinamide (irreversible inhibition); Bacillus cereus, Bacillus thermoproteolyticus [Adekoya 2009]
- n-Pentanol (saturation concentration of activation at 60%, inhibition at higher concentration); Bacillus thermoproteolyticus [Nurul Alam 1996]
- N-Phosphoryl-Ile-Ala-OH; Bacillus thermoproteolyticus [Kam 1979]
- N-Phosphoryl-L-Leu amide; Bacillus thermoproteolyticus [Kam 1979]
- N-Phosphoryl-L-Leu amide (thermolysin-inhibitor complexes examined by NMR spectroscopy); Bacillus thermoproteolyticus [Gettins 1988]
- N-Phosphoryl-L-Leu-L-Trp specific inhibitor; Bacillus thermoproteolyticus [Kitagishi 1986]
- N-Phosphoryl-Leu-Phe-OH; Bacillus thermoproteolyticus [Kam 1979]
- N-Phosphoryl-Leu-Trp-OH; Bacillus thermoproteolyticus [Kam 1979]
- n-Propanol; Bacillus thermoproteolyticus [Pazhang 2006]
- Ni2+ (39% inhibition at 1 mM, 87% at 5 mM); Halobacillus sp. [Yang 2013]
- oxyquinoline; Bacillus thermoproteolyticus [Khan 2009]
- P-Leu-Trp; Bacillus thermoproteolyticus [Ceruso 2012]
- Peptide hydrazides; Bacillus thermoproteolyticus [Nishino 1978]
- Peptide hydroxamic acids; Bacillus thermoproteolyticus [Grobelny 1992, Nishino 1978]
- Peptides containing zinc coordination ligands; Bacillus thermoproteolyticus [Nishino 1979]
- Phosphonamidates; Bacillus thermoproteolyticus [Christianson 1988]
- Phosphonamidates (overview); Bacillus thermoproteolyticus [Kam 1979]
- phosphoramidon; Bacillus thermoproteolyticus, Bacillus sp. (in: Bacteria) [Kitagishi 1986, Durrant 1986, Marie-Claire 1997, Marie-Claire 1998, Ceruso 2012]
- phosphoramidon (i.e. N-(alpha-L-rhamnopyranosyloxyphospho)-L-Leu-L-Trp, thermolysin-inhibitor complexes examined by NMR spectroscopy); Bacillus thermoproteolyticus [Gettins 1988]
- phosphoramidon (strong competitive inhibitor); Bacillus thermoproteolyticus [Takeuchi 1999]
- phosphoramidon crystallographic study of the complex of phosphoramidon with thermolysin; Bacillus thermoproteolyticus [Weaver 1977]
- phosphoramidon specific inhibitor; the OH-group is not essential for the binding to thermolysin; Bacillus thermoproteolyticus [Kitagishi 1984]
- Retrothiorphan; Bacillus thermoproteolyticus [Marie-Claire 1997]
- talopeptin; Bacillus thermoproteolyticus [Kitagishi 1986, Kitagishi 1984]
- tert-amyl alcohol; Bacillus thermoproteolyticus [Inouye 1997, Muta 2002]
- tert-amylalcohol; Bacillus thermoproteolyticus [Muta 2002]
- tert-butyl alcohol; Bacillus thermoproteolyticus [Muta 2002]
- thiorphan; Bacillus thermoproteolyticus [Marie-Claire 1997, Gaucher 1999, Marie-Claire 1998]
- TMP1; Bacillus thermoproteolyticus [Yasukawa 2007b]
- Z-L-phenylalanine (enzyme binding structure and kinetics, chemical shift of the carboxylate carbon upon enzyme binding, overview. The carbobenzyloxyl protecting group and not the phenylalanyl phenyl group that is bound in the S1' specificity pocket and the alpha carboxylate group is directly coordinated to the active site zinc atom); Bacillus thermoproteolyticus [Ceruso 2012]
- Z-L-tryptophan (inhibits full length stromelysin_1-477 and truncated stromelysin_100-264, enzyme binding structure and kinetics, chemical shift of the carboxylate carbon upon enzym ebinding, overview. The tryptophan side chain can bind in the S1 specificity site of stromelysin with the tryptophan alpha carboxylate group coordinated to the active site zinc atom. L-tryptophan binds equally strongly to zinc or cobalt substituted thermolysin); Bacillus thermoproteolyticus [Ceruso 2012]
- Zincov (competitive inhibitor); Bacillus thermoproteolyticus [Kuzuya 2001]
- Zn2+; Bacillus thermoproteolyticus [Hashida 2007a]
- Zn2+ (zinc metalloprotease, no effect on activity by exogenous Zn2+ at 1 mM, inhibitory by 69% at 5 mM); Halobacillus sp. [Yang 2013]

Ki:
- detailed inhibition kinetics with Co2+ and Zn2+, overview; Bacillus thermoproteolyticus [Hashida 2007a]
- inhibition kinetics with Co2+ and Ca2+, overview; Bacillus thermoproteolyticus [Hashida 2007b]
- organic solvent inhibition kinetics, overview; Bacillus thermoproteolyticus [Pazhang 2006]
- 0.000000064 mM for 1-beta-D-arabinofuranosyl-N4-lauroylcytosine (25°C, pH 7.5); Bacillus thermoproteolyticus [Khan 2009]
- 0.000000068 mM for carbobenzoxy-L-phenylalanine-phosphonamidate-L-leucyl-L-alanine (pH and temperature not specified in the publication); Bacillus thermoproteolyticus [Birrane 2014]
- 0.0000115 mM for 3-phenyl-2-(trifluoromethyl) quinazolin-4(3H)-one (at pH 7.0 and 25°C); Bacillus thermoproteolyticus [Khan 2010]
- 0.000012 mM for Zincov (pH 7.5, 25°C, cobalt-substituted thermolysin); Bacillus thermoproteolyticus [Kuzuya 2001]
- 0.000015 mM for 2-phenylpropionyl-Leu-Trp (pH 7.2, temperature not specified in the publication); Bacillus sp. (in: Bacteria) [Ceruso 2012]
- 0.000015 mM for P-Leu-Trp (pH 7.2, 25°C, enzyme contains Zn2+); Bacillus thermoproteolyticus [Ceruso 2012]
- 0.00003 mM for phosphoramidon (pH 7.2, 25°C, enzyme contains Zn2+); Bacillus thermoproteolyticus [Ceruso 2012]
- 0.00003 mM for phosphoramidon (pH 7.2, temperature not specified in the publication); Bacillus sp. (in: Bacteria) [Ceruso 2012]
- 0.000031 mM for phosphoramidon (pH 7.4, 37°C, mutant Y157F); Bacillus thermoproteolyticus [Marie-Claire 1998]
- 0.000032 mM for phosphoramidon (pH 7.2, 25°C); Bacillus thermoproteolyticus [Takeuchi 1999]
- 0.000042 mM for [(2S)-2-sulfanyl-3-phenylpropanoyl]Phe-Tyr (pH 8.0, 37°C); Bacillus thermoproteolyticus [Gaucher 1999]
- 0.000048 mM for [(2S,R)-2-sulfanylheptanoyl]Phe-Ala (pH 8.0, 37°C); Bacillus thermoproteolyticus [Gaucher 1999]
- 0.00005 mM for N-(1-carboxy-3-phenyl-propyl)-L-leucyl-L-tryptophan (pH and temperature not specified in the publication); Bacillus thermoproteolyticus [Birrane 2014]
- 0.00006 mM for phosphoramidon (pH 6.8, 37°C, wild-type); Bacillus thermoproteolyticus [Marie-Claire 1997]
- 0.00006 mM for phosphoramidon (pH 7.4, 37°C, wild-type); Bacillus thermoproteolyticus [Marie-Claire 1998]
- 0.00019 mM for phosphoramidon (pH 7.4, 37°C, mutant D226A); Bacillus thermoproteolyticus [Marie-Claire 1998]
- 0.00023 mM for Zincov (pH 7.5, 25°C); Bacillus thermoproteolyticus [Kuzuya 2001]
- 0.000243 mM for 3-(isopropylideneamino)-2,2-dimethyl-2,3-dihydroquinazolin-4(1H)-one (at pH 7.0 and 25°C); Bacillus thermoproteolyticus [Khan 2010]
- 0.0008 mM for Retrothiorphan (pH 6.8, 37°C, wild-type); Bacillus thermoproteolyticus [Marie-Claire 1997]
- 0.0012 mM for [(2S)-2-sulfanyl-3-phenylpropanoyl]Gly-(5-Ph)Pro (pH 8.0, 37°C); Bacillus thermoproteolyticus [Gaucher 1999]
- 0.00125 mM for 2-ethylquinazolin-4(3H)-one (at pH 7.0 and 25°C); Bacillus thermoproteolyticus [Khan 2010]
- 0.0016 mM for CGS-28,106 (pH 8.0, 37°C); Bacillus thermoproteolyticus [Gaucher 1999]
- 0.0016 mM for thiorphan (pH 6.8, 37°C, wild-type); Bacillus thermoproteolyticus [Marie-Claire 1997]
- 0.0016 mM for thiorphan (pH 7.4, 37°C, wild-type); Bacillus thermoproteolyticus [Marie-Claire 1998]
- 0.0016 mM for thiorphan (pH 8.0, 37°C); Bacillus thermoproteolyticus [Gaucher 1999]
- 0.0031 mM for HACBO-Gly (pH 7.4, 37°C, wild-type); Bacillus thermoproteolyticus [Marie-Claire 1998]
- 0.0033 mM for thiorphan (pH 6.8, 37°C, mutant D170A); Bacillus thermoproteolyticus [Marie-Claire 1997]
- 0.0047 mM for phosphoramidon (pH 6.8, 37°C, mutant R203M); Bacillus thermoproteolyticus [Marie-Claire 1997]
- 0.007 mM for N-benzyloxycarbonyl-L-tryptophan (pH 5.0, 37°C, Co2+-bound enzyme); Bacillus sp. (in: Bacteria) [Ceruso 2012]
- 0.007 mM for Z-L-tryptophan (pH 5.0, 25°C, enzyme contains Co2+); Bacillus thermoproteolyticus [Ceruso 2012]
- 0.0076 mM for thiorphan (pH 7.4, 37°C, mutant Y157F); Bacillus thermoproteolyticus [Marie-Claire 1998]
- 0.008 mM for N-Benzyloxycarbonyl-L-phenylalanine (pH 5.0, 37°C, Co2+-bound enzyme); Bacillus sp. (in: Bacteria) [Ceruso 2012]
- 0.008 mM for N-benzyloxycarbonyl-L-tryptophan (pH 5.0, 37°C, Zn2+-bound enzyme); Bacillus sp. (in: Bacteria) [Ceruso 2012]
- 0.008 mM for Z-L-phenylalanine (pH 5.0, 25°C, enzyme contains Co2+); Bacillus thermoproteolyticus [Ceruso 2012]
- 0.008 mM for Z-L-tryptophan (pH 5.0, 25°C, enzyme contains Zn2+); Bacillus thermoproteolyticus [Ceruso 2012]
- 0.012 mM for N-Benzyloxycarbonyl-L-phenylalanine (pH 5.1, 37°C, Zn2+-bound enzyme); Bacillus sp. (in: Bacteria) [Ceruso 2012]
- 0.012 mM for Z-L-tryptophan (pH 5.1, 25°C, enzyme contains Zn2+); Bacillus thermoproteolyticus [Ceruso 2012]
- 0.013 mM for thiorphan (pH 7.4, 37°C, mutant D226A); Bacillus thermoproteolyticus [Marie-Claire 1998]
- 0.0183 mM for 3-([(1E)-[4-(dimethylamino) phenyl]methylene]amino)-2-methylquinazolin-4(3H)-one (at pH 7.0 and 25°C); Bacillus thermoproteolyticus [Khan 2010]
- 0.019 mM for HACBO-Gly (pH 7.4, 37°C, mutant D226A); Bacillus thermoproteolyticus [Marie-Claire 1998]
- 0.019 mM for Z-L-tryptophan (pH 5.0, 25°C, enzyme contains Zn2+, presence of 1 M NaSCN); Bacillus thermoproteolyticus [Ceruso 2012]
- 0.021 mM for Z-L-tryptophan (pH 5.0, 25°C, enzyme contains Co2+, presence of 1 M NaSCN); Bacillus thermoproteolyticus [Ceruso 2012]
- 0.031 mM for HACBO-Gly (pH 7.4, 37°C, mutant Y157F); Bacillus thermoproteolyticus [Marie-Claire 1998]
- 0.0379 mM for 3-amino-2-(trifluoromethyl) quinazolin-4(3H)-one (at pH 7.0 and 25°C); Bacillus thermoproteolyticus [Khan 2010]
- 0.042 mM for 3-([(1E)-[4-(dimethylamino) phenyl]methylene]amino)-2-phenylquinazolin-4(3H)-one (at pH 7.0 and 25°C); Bacillus thermoproteolyticus [Khan 2010]
- 0.047 mM for N-(2-chloro-6-methylphenyl)-2-hydroxy-3-nitrobenzamide (25°C, pH 7.5); Bacillus thermoproteolyticus [Khan 2009]
- 0.0549 mM for 3-amino-2-methylquinazolin-4(3H)-one (at pH 7.0 and 25°C); Bacillus thermoproteolyticus [Khan 2010]
- 0.0593 mM for 2-(4-methylphenyl)-3-(1,3-thiazol-2-yl) quinazolin-4(3H)-one (at pH 7.0 and 25°C); Bacillus thermoproteolyticus [Khan 2010]
- 0.087 mM for N-benzyloxycarbonyl-L-tryptophan (pH 7.0, 37°C, Zn2+-bound enzyme); Bacillus sp. (in: Bacteria) [Ceruso 2012]
- 0.087 mM for Z-L-tryptophan (pH 7.0, 25°C, enzyme contains Zn2+); Bacillus thermoproteolyticus [Ceruso 2012]
- 0.128 mM for 3-hydroxy-2-isopropylquinazolin-4(3H)-one (in 100 mM Tris/HCl, pH 7.5, 2 mM CaCl2, 4% (v/v) DMSO, at 25°C); Bacillus thermoproteolyticus [Englert 2010]
- 0.16 mM for N-Benzyloxycarbonyl-L-phenylalanine (pH 7.1, 37°C, Co2+-bound enzyme); Bacillus sp. (in: Bacteria) [Ceruso 2012]
- 0.16 mM for Retrothiorphan (pH 6.8, 37°C, mutant R203M); Bacillus thermoproteolyticus [Marie-Claire 1997]
- 0.16 mM for thiorphan (pH 6.8, 37°C, mutant R203M); Bacillus thermoproteolyticus [Marie-Claire 1997]
- 0.16 mM for Z-L-phenylalanine (pH 7.1, 25°C, enzyme contains Co2+); Bacillus thermoproteolyticus [Ceruso 2012]
- 0.18 mM for n-Propanol (pH 7.5, 25°C); Bacillus thermoproteolyticus [Pazhang 2006]
- 0.19 mM for N-benzyloxycarbonyl-L-tryptophan (pH 7.0, 37°C, Zn2+-bound enzyme, in presence of 1 M NaSCN); Bacillus sp. (in: Bacteria) [Ceruso 2012]
- 0.21 mM for N-benzyloxycarbonyl-L-tryptophan (pH 7.0, 37°C, Co2+-bound enzyme, in presence of 1 M NaSCN); Bacillus sp. (in: Bacteria) [Ceruso 2012]
- 0.214 mM for oxyquinoline (25°C, pH 7.5); Bacillus thermoproteolyticus [Khan 2009]
- 0.25 mM for Isopropanol (pH 7.5, 25°C); Bacillus thermoproteolyticus [Pazhang 2006]
- 0.315 mM for 2-ethyl-3-hydroxyquinazolin-4(3H)-one (in 100 mM Tris/HCl, pH 7.5, 2 mM CaCl2, 4% (v/v) DMSO, at 25°C); Bacillus thermoproteolyticus [Englert 2010]

References:
[Nurul Alam 1996] Nurul Alam, M.; Tadasa, K.; Kayahara, H. Kinetic behavior of activation of thermolysin by normal alcohols (1996), Biotechnol. Lett., 18, 45-50.
[Inagaki 1994] Inagaki, T.; Tadasa, K.; Kayahara, H. Modification effects of organic solvents on microenvironment of the enzyme in thermolysin-catalyzed peptide synthesis of N-(benzyloxycarbonyl)-L-phenylalanyl-L-phenylalanine methyl ester (1994), Biosci. Biotechnol. Biochem., 58, 1439-1442.
[Gettins 1988] Gettins, P. Thermolysin-inhibitor complexes examined by 31P and 113Cd NMR spectroscopy (1988), J. Biol. Chem., 263, 10208-10211.
[Grobelny 1992] Grobelny, D.; Poncz, L.; Galardy, R.E. Inhibition of human skin fibroblast collagenase, thermolysin, and Pseudomonas aeruginosa elastase by peptide hydroxamic acids (1992), Biochemistry, 31, 7152-7154.
[Christianson 1988] Christianson, D.W.; Lipscomb, W.N. Comparison of carboxypeptidase A and thermolysin: inhibition by phosphonamidates (1988), J. Am. Chem. Soc., 110, 5560-5565.
[Kitagishi 1986] Kitagishi, K.; Hiromi, K. Binding between thermolysin and its specific inhibitor, N-phosphoryl-L-leucyl-L-tryptophan (PLT) (1986), J. Biochem., 99, 191-197.
[Kitagishi 1984] Kitagishi, K.; Hiromi, K. Binding between thermolysin and its specific inhibitor, phosphoramidon (1984), J. Biochem., 95, 529-534.
[Maycock 1981] Maycock, A.L.; DeSousa, D.M.; Payne, L.G.; ten Broeke, J.; Wu, M.T.; Patchett, A.A. Inhibition of thermolysin by N-carboxymethyl dipeptides (1981), Biochem. Biophys. Res. Commun., 102, 963-969.
[Gray 1987] Gray, R.D.; Pierce, W.M.; Harrod, J.W.; Rademacher, J.M. Inhibition of thermolysin by bifunctional N-carboxyalkyl dipeptides (1987), Arch. Biochem. Biophys., 256, 692-698.
[Durrant 1986] Durrant, I.; Beynon, R.J.; Rodgers, P.B. The effect of inhibitors on thermolysin-catalyzed peptide bond synthesis (1986), Biochem. Soc. Trans., 14, 143.
[Nakanishi 1986] Nakanishi, K.; Kimura, Y.; Matsuno, R. Kinetics and equilibrium of enzymatic synthesis of peptides in aqueous/organic biphasic systems. Thermolysin-catalyzed synthesis of N-(benzyloxycarbonyl)-L-aspartyl-L-phenylalanine methyl ester [published erratum appears in Eur J Biochem 1987 Sep 15;167(3):601] (1986), Eur. J. Biochem., 161, 541-549.
[Nishino 1978] Nishino, N.; Powers, J.C. Peptide hydroxamic acids as inhibitors of thermolysin (1978), Biochemistry, 17, 2846-2850.
[Rasnick 1978] Rasnick, D.; Powers, J.C. Active site directed irreversible inhibition of thermolysin (1978), Biochemistry, 17, 4363-4369.
[Kam 1979] Kam, C.M.; Nishino, N.; Powers, J.C. Inhibition of thermolysin and carboxypeptidase A by phosphoramidates (1979), Biochemistry, 18, 3032-3038.
[Nishino 1979] Nishino, N.; Powers, J.C. Design of potent reversible inhibitors for thermolysin. Peptides containing zinc coordinating ligands and their use in affinity chromatography (1979), Biochemistry, 18, 4340-4347.
[Holmes 1981] Holmes, M.A.; Matthews, B.W. Binding of hydroxamic acid inhibitors to crystalline thermolysin suggests a pentacoordinate zinc intermediate in catalysis (1981), Biochemistry, 20, 6912-6920.
[Weaver 1977] Weaver, L.H.; Lester, W.R.; Matthews, B.W. A crystallographic study of the complex of phosphoramidon with thermolysin. A model for the presumed catalytic transition state and for the binding of extended substances (1977), J. Mol. Biol., 114, 119-132.
[Kester 1977] Kester, W.R.; Matthews, B.W. Crystallographic study of the binding of dipeptide inhibitors to thermolysin: implications for the mechanism of catalysis (1977), Biochemistry, 16, 2506-2516.
[Morihara 1968] Morihara, K.; Tsuzuki, H.; Oka, T. Comparison of the specificities of various neutral proteinases from microorganisms (1968), Arch. Biochem. Biophys., 123, 572-588.
[Marie-Claire 1997] Marie-Claire, C.; Ruffet, E.; Antonczak, S.; Beaumont, A.; O'Donohue, M.; Roques, B.P.; Fournie-Zaluski, M.C. Evidence by site-directed mutagenesis that arginine 203 of thermolysin and arginine 717 of neprilysin (neutral endopeptidase) play equivalent critical roles in substrate hydrolysis and inhibitor binding (1997), Biochemistry, 36, 13938-13945.
[Gaucher 1999] Gaucher, J.F.; Selkti, M.; Tiraboschi, G.; Prange, T.; Roques, B.P.; Tomas, A.; Fournie-Zaluski, M.C. Crystal structures of alpha-mercaptoacyldipeptides in the thermolysin active site: structural parameters for a Zn monodentation or bidentation in metalloendopeptidases (1999), Biochemistry, 38, 12569-12576.
[Takeuchi 1999] Takeuchi, T.; Bottcher, A.; Quezada, C.M.; Meade, T.J.; Gray, H.B. Inhibition of thermolysin and human alpha-thrombin by cobalt(III) Schiff base complexes (1999), Bioorg. Med. Chem., 7, 815-819.
[Marie-Claire 1998] Marie-Claire, C.; Ruffet, E.; Tiraboschi, G.; Fournie-Zaluski, M.C. Differences in transition state stabilization between thermolysin (EC 3.4.24.27) and neprilysin (EC 3.4.24.11) (1998), FEBS Lett., 438, 215-219.
[Inouye 1997] Inouye, K.; Lee, S.B.; Nambu, K.; Tonomura, B. Effects of pH, temperature, and alcohols on the remarkable activation of thermolysin by salts (1997), J. Biochem., 122, 358-364.
[Kuzuya 2001] Kuzuya, K.; Inouye, K. Effects of cobalt-substitution of the active zinc ion in thermolysin on its activity and active-site microenvironment (2001), J. Biochem., 130, 783-788.
[Muta 2002] Muta, Y.; Inouye, K. Inhibitory effects of alcohols on thermolysin activity as examined using a fluorescent substrate (2002), J. Biochem., 132, 945-951.
[Baltora-Rosset 1999] Baltora-Rosset, S.; Aboubeker, A.; Dupradeau, F.Y.; Pauthe, E.; Gacel, G.A.; Larreta-Garde, V.; Monti, J.P. Structural studies by 1H NMR and molecular modeling of peptide substrates of thermolysin in relation with its proteasic activity in water and glycerol (1999), J. Biomol. Struct. Dyn., 16, 1061-1074.
[Oneda 2004] Oneda, H.; Muta, Y.; Inouye, K. Substrate-dependent activation of thermolysin by salt (2004), Biosci. Biotechnol. Biochem., 68, 1811-1813.
[Muta 2004] Muta, Y.; Oneda, H.; Inouye, K. Inhibitory effects of alcohols on the activity of human matrix metalloproteinase 7 (matrilysin) (2004), Biosci. Biotechnol. Biochem., 68, 2649-2652.
[Lapointe 2004] Lapointe, J.; Molle, D.; Gauthier, S.F.; Pouliot, Y. Effect of calcium on thermolysin hydrolysis of ?-casein tryptic peptides (2004), Int. Dairy J., 14, 185-193.
[Inouye 2007b] Inouye, K.; Kusano, M.; Hashida, Y.; Minoda, M.; Yasukawa, K. Engineering, expression, purification, and production of recombinant thermolysin (2007), Biotechnol. Annu. Rev., 13, 43-64.
[Tatsumi 2007] Tatsumi, C.; Hashida, Y.; Yasukawa, K.; Inouye, K. Effects of site-directed mutagenesis of the surface residues Gln128 and Gln225 of thermolysin on its catalytic activity (2007), J. Biochem., 141, 835-842.
[Hashida 2007a] Hashida, Y.; Inouye, K. Kinetic analysis of the activation-and-inhibition dual effects of cobalt ion on thermolysin activity (2007), J. Biochem., 141, 843-853.
[Hashida 2007b] Hashida, Y.; Inouye, K. Molecular mechanism of the inhibitory effect of cobalt ion on thermolysin activity and the suppressive effect of calcium ion on the cobalt ion-dependent inactivation of thermolysin (2007), J. Biochem., 141, 879-888.
[Gokhale 2007] Gokhale, N.H.; Bradford, S.; Cowan, J.A. Stimulation and oxidative catalytic inactivation of thermolysin by copper.Cys-Gly-His-Lys (2007), J. Biol. Inorg. Chem., 12, 981-987.
[Pazhang 2006] Pazhang, M.; Khajeh, K.; Ranjbar, B.; Hosseinkhani, S. Effects of water-miscible solvents and polyhydroxy compounds on the structure and enzymatic activity of thermolysin (2006), J. Biotechnol., 127, 45-53.
[Yasukawa 2007b] Yasukawa, K.; Kusano, M.; Inouye, K. A new method for the extracellular production of recombinant thermolysin by co-expressing the mature sequence and pro-sequence in Escherichia coli (2007), Protein Eng. Des. Sel., 20, 375-383.
[Wladyka 2008] Wladyka, B.; Bista, M.; Sabat, A.J.; Bonar, E.; Grzeszczuk, S.; Hryniewicz, W.; Dubin, A. A novel member of the thermolysin family, cloning and biochemical characterization of metalloprotease from Staphylococcus pseudintermedius (2008), Acta Biochim. Pol., 55, 525-536.
[Khan 2009] Khan, M.T.; Fuskevag, O.M.; Sylte, I. Discovery of potent thermolysin inhibitors using structure based virtual screening and binding assays (2009), J. Med. Chem., 52, 48-61.
[Khan 2010] Khan, M.T.; Khan, R.; Wuxiuer, Y.; Arfan, M.; Ahmed, M.; Sylte, I. Identification of novel quinazolin-4(3H)-ones as inhibitors of thermolysin, the prototype of the M4 family of proteinases (2010), Bioorg. Med. Chem., 18, 4317-4327.
[Adekoya 2009] Adekoya, O.A.; Sylte, I. The thermolysin family (M4) of enzymes: therapeutic and biotechnological potential (2009), Chem. Biol. Drug Des., 73, 7-16.
[Englert 2010] Englert, L.; Silber, K.; Steuber, H.; Brass, S.; Over, B.; Gerber, H.D.; Heine, A.; Diederich, W.E.; Klebe, G. Fragment-based lead discovery: screening and optimizing fragments for thermolysin inhibition (2010), ChemMedChem, 5, 930-940.
[Ceruso 2012] Ceruso, M.; Howe, N.; Malthouse, J.P. Mechanism of the binding of Z-L-tryptophan and Z-L-phenylalanine to thermolysin and stromelysin-1 in aqueous solutions (2012), Biochim. Biophys. Acta, 1824, 303-310.
[Birrane 2014] Birrane, G.; Bhyravbhatla, B.; Navia, M. Synthesis of aspartame by thermolysin: an x-ray structural study (2014), ACS Med. Chem. Lett., 5, 706-710.
[Chen 2012] Chen, F.; Zhang, F.; Du, F.; Wang, A.; Gao, W.; Wang, Q.; Yin, X.; Xie, T. A novel and efficient method for the immobilization of thermolysin using sodium chloride salting-in and consecutive microwave irradiation (2012), Biores. Technol., 115, 158-163.
[Adekoya 2014] Adekoya, O.; Sjoeli, S.; Wuxiuer, Y.; Bilto, I.; Marques, S.; Santos, M.; Nuti, E.; Cercignani, G.; Rossello, A.; Winberg, J.; Sylte, I. Inhibition of pseudolysin and thermolysin by hydroxamate-based MMP inhibitors (2014), Eur. J. Med. Chem., 89, 340-348.
[Yang 2013] Yang, J.; Li, J.; Mai, Z.; Tian, X.; Zhang, S. Purification, characterization, and gene cloning of a cold-adapted thermolysin-like protease from Halobacillus sp. SCSIO 20089 (2013), J. Biosci. Bioeng., 115, 628-632.